A compound

Properties:
* Formula: C15H14O4
* Exact mass: 258.0892
* Mol weight: 258.27

Pathways:
* Biosynthesis of phenylpropanoids (map01061)

Classification:
* Phytochemical compounds > Polyketides > Pyrones > alpha-Pyrones

This compound is Yangonin.
KEGG compound C09980
Also called: 4-Methoxy-6-[2-(4-methoxyphenyl)ethenyl]-2H-pyran-2-one

Cross-references:
* CAS: 500-62-9
* PubChem: 12166
* KNApSAcK: C00003024
* NIKKAJI: J6.190E
